beta-Sitostenone
Organism: Homo sapiens

Receptors in cell-cell communication lists:
AXL (Tyrosine-protein kinase receptor UFO): listed by MetaLinksDB; metabolite binding; score 428
CRHR2 (Corticotropin-releasing hormone receptor 2): listed by MetaLinksDB; metabolite binding; score 800
CSF1R (Macrophage colony-stimulating factor 1 receptor): listed by MetaLinksDB; metabolite binding; score 428
EPHA1 (Ephrin type-A receptor 1): listed by MetaLinksDB; metabolite binding; score 428
EPHA10 (Ephrin type-A receptor 10): listed by MetaLinksDB; metabolite binding; score 428
EPHA2 (Ephrin type-A receptor 2): listed by MetaLinksDB; metabolite binding; score 428
EPHA3 (Ephrin type-A receptor 3): listed by MetaLinksDB; metabolite binding; score 428
EPHA4 (Ephrin type-A receptor 4): listed by MetaLinksDB; metabolite binding; score 428
EPHA5 (Ephrin type-A receptor 5): listed by MetaLinksDB; metabolite binding; score 428
EPHA7 (Ephrin type-A receptor 7): listed by MetaLinksDB; metabolite binding; score 428
EPHA8 (Ephrin type-A receptor 8): listed by MetaLinksDB; metabolite binding; score 428
EPHB1 (Ephrin type-B receptor 1): listed by MetaLinksDB; metabolite binding; score 428
EPHB2 (Ephrin type-B receptor 2): listed by MetaLinksDB; metabolite binding; score 428
EPHB3 (Ephrin type-B receptor 3): listed by MetaLinksDB; metabolite binding; score 428
EPHB4 (Ephrin type-B receptor 4): listed by MetaLinksDB; metabolite binding; score 428
ESR1 (Estrogen receptor): listed by MetaLinksDB; metabolite binding; score 800
ESR2 (Estrogen receptor beta): listed by MetaLinksDB; metabolite binding; score 800
FGFR2 (Fibroblast growth factor receptor 2): listed by MetaLinksDB; metabolite binding; score 428
FGFR3 (Fibroblast growth factor receptor 3): listed by MetaLinksDB; metabolite binding; score 428
FGFR4 (Fibroblast growth factor receptor 4): listed by MetaLinksDB; metabolite binding; score 428
FLT1 (Vascular endothelial growth factor receptor 1): listed by MetaLinksDB; metabolite binding; score 502
FLT3 (Receptor-type tyrosine-protein kinase FLT3): listed by MetaLinksDB; metabolite binding; score 428
FLT4 (Vascular endothelial growth factor receptor 3): listed by MetaLinksDB; metabolite binding; score 479
INSR (Insulin receptor): listed by MetaLinksDB; metabolite binding; score 428
INSRR (Insulin receptor-related protein): listed by MetaLinksDB; metabolite binding; score 428
ITGA1 (Integrin alpha-1): listed by MetaLinksDB; metabolite binding; score 800
ITGA2 (Integrin alpha-2): listed by MetaLinksDB; metabolite binding; score 848
ITGA2B (Integrin alpha-IIb): listed by MetaLinksDB; metabolite binding; score 800
KDR (Vascular endothelial growth factor receptor 2): listed by MetaLinksDB; metabolite binding; score 479
KIT (Mast/stem cell growth factor receptor Kit): listed by MetaLinksDB; metabolite binding; score 472
MERTK (Tyrosine-protein kinase Mer): listed by MetaLinksDB; metabolite binding; score 428
MET (Hepatocyte growth factor receptor): listed by MetaLinksDB; metabolite binding; score 428
MUSK (Muscle, skeletal receptor tyrosine-protein kinase): listed by MetaLinksDB; metabolite binding; score 428
PDGFRA (Platelet-derived growth factor receptor alpha): listed by MetaLinksDB; metabolite binding; score 471
PDGFRB (Platelet-derived growth factor receptor beta): listed by MetaLinksDB; metabolite binding; score 471
PTK7 (Inactive tyrosine-protein kinase 7): listed by MetaLinksDB; metabolite binding; score 428
RET (Proto-oncogene tyrosine-protein kinase receptor Ret): listed by MetaLinksDB; metabolite binding; score 428
ROR1 (Inactive tyrosine-protein kinase transmembrane receptor ROR1): listed by MetaLinksDB; metabolite binding; score 428
SLC38A1 (Sodium-coupled neutral amino acid symporter 1): listed by MetaLinksDB; metabolite inhibition; score 931
STYK1 (Tyrosine-protein kinase STYK1): listed by MetaLinksDB; metabolite binding; score 428
TEK (Angiopoietin-1 receptor): listed by MetaLinksDB; metabolite binding; score 428
TGFBR1 (TGF-beta receptor type-1): listed by MetaLinksDB; metabolite binding; score 800
TIE1 (Tyrosine-protein kinase receptor Tie-1): listed by MetaLinksDB; metabolite binding; score 428
TNFRSF17 (Tumor necrosis factor receptor superfamily member 17): listed by MetaLinksDB; metabolite binding; score 800
TYRO3 (Tyrosine-protein kinase receptor TYRO3): listed by MetaLinksDB; metabolite binding; score 475